pyrazolanthrone (part 5 of 5)
Homo sapiens, Comparative Toxicogenomics Database, MeSH C432165

- pyrazolanthrone inhibits the reaction [thorium nitrate analog results in increased cell population proliferation], in Hep G2 Cells (PMID 24462957)
- pyrazolanthrone inhibits the reaction [Vehicle Emissions results in increased cell population proliferation], in Pulmonary Alveoli, Epithelial Cells, Cell Line, Tumor (PMID 16455839)
- pyrazolanthrone promotes the reaction [nilotinib results in decreased cell population proliferation], in Ovary, Cell Line, Tumor (PMID 26549707)
- pyrazolanthrone results in decreased cell population proliferation, in Connective Tissue, Cell Line, Tumor (PMID 15923621)
- pyrazolanthrone results in decreased cell population proliferation, in Liver, Cell Line, Tumor (PMID 28651835)
- pyrazolanthrone results in decreased cell population proliferation, in Breast, Cell Line, Tumor (PMID 30300626)
- [U 0126 co-treated with Acetylcysteine co-treated with pyrazolanthrone] inhibits the reaction [dihydromyricetin results in decreased cell population proliferation], in Lung, Cell Line, Tumor (PMID 27539140)
- pyrazolanthrone inhibits the reaction [Febuxostat affects cellular calcium ion homeostasis], in Induced Pluripotent Stem Cells, Myocytes, Cardiac (PMID 35866629)
- pyrazolanthrone inhibits the reaction [[beta-lapachone affects cellular iron ion homeostasis] which results in increased abundance of Iron], in Colon, Cell Line, Tumor (PMID 38218311)
- [morusin co-treated with pyrazolanthrone] results in decreased cellular metabolic process, in A549 Cells (PMID 33035517)
- [morusin co-treated with pyrazolanthrone] results in decreased cellular metabolic process, in Lung, Cell Line, Tumor (PMID 33035517)
- [pyrazolanthrone co-treated with 2-(2-amino-3-methoxyphenyl)-4H-1-benzopyran-4-one co-treated with SB 203580] inhibits the reaction [Hydrogen Peroxide results in decreased cellular metabolic process], in Neurons, Cell Line, Tumor (PMID 34077701)
- pyrazolanthrone inhibits the reaction [butein results in decreased cellular metabolic process], in Bone and Bones, Cell Line, Tumor (PMID 35130734)
- pyrazolanthrone inhibits the reaction [Hydrogen Peroxide results in decreased cellular metabolic process], in Neurons, Cell Line, Tumor (PMID 34077701)
- pyrazolanthrone inhibits the reaction [Methylmercury Compounds results in decreased cellular metabolic process], in Neurons, Cell Line, Tumor (PMID 34999165)
- pyrazolanthrone inhibits the reaction [sodium arsenite results in decreased cellular metabolic process], in Lung, Cell Line, Tumor (PMID 34861471)
- pyrazolanthrone inhibits the reaction [vernodalin results in decreased cellular metabolic process], in HT29 Cells (PMID 32726518)
- pyrazolanthrone inhibits the reaction [vernodalin results in decreased cellular metabolic process], in HCT116 Cells (PMID 32726518)
- pyrazolanthrone promotes the reaction [pachastrissamine analog results in decreased cellular metabolic process], in Stomach, Cell Line, Tumor (PMID 35123989)
- pyrazolanthrone results in decreased cellular metabolic process, in A549 Cells (PMID 33035517)
- pyrazolanthrone results in decreased cellular metabolic process, in Lung, Cell Line, Tumor (PMID 33035517)
- pyrazolanthrone results in decreased cellular response to fluid shear stress, in Megakaryocytes, Cells, Cultured (PMID 26814129)
- [pyrazolanthrone results in decreased cellular response to fluid shear stress] which results in decreased expression of FOS protein, in Megakaryocytes, Cells, Cultured (PMID 26814129)
- [pyrazolanthrone results in decreased cellular response to fluid shear stress] which results in decreased expression of JUND protein, in Megakaryocytes, Cells, Cultured (PMID 26814129)
- [pyrazolanthrone results in decreased cellular response to fluid shear stress] which results in decreased positive regulation of DNA biosynthetic process, in Megakaryocytes, Cells, Cultured (PMID 26814129)
- [pyrazolanthrone results in decreased cellular response to fluid shear stress] which results in decreased positive regulation of platelet activation, in Megakaryocytes, Cells, Cultured (PMID 26814129)
- [pyrazolanthrone results in decreased cellular response to fluid shear stress] which results in decreased positive regulation of platelet formation, in Megakaryocytes, Cells, Cultured (PMID 26814129)
- pyrazolanthrone inhibits the reaction [Limonene affects cellular response to UV-B], in HaCaT Cells (PMID 36063024)
- pyrazolanthrone inhibits the reaction [[Limonene affects cellular response to UV-B] which results in increased positive regulation of transcription by transcription factor localization], in HaCaT Cells (PMID 36063024)
- pyrazolanthrone inhibits the reaction [[[Limonene affects cellular response to UV-B] which results in increased positive regulation of transcription by transcription factor localization] which results in increased activity of and affects the localization of NFE2L2 protein], in HaCaT Cells (PMID 36063024)
- pyrazolanthrone inhibits the reaction [Tretinoin results in decreased cholesterol homeostasis], in Hepatocytes, Cell Line, Tumor (PMID 30709899)
- pyrazolanthrone inhibits the reaction [[Tretinoin results in decreased cholesterol homeostasis] which results in increased abundance of Cholesterol], in Hepatocytes, Cell Line, Tumor (PMID 30709899)
- [pyrazolanthrone co-treated with 2-(2-amino-3-methoxyphenyl)-4H-1-benzopyran-4-one co-treated with SB 203580] inhibits the reaction [Hydrogen Peroxide results in increased cysteine-type endopeptidase activity], in Neurons, Cell Line, Tumor (PMID 34077701)
- pyrazolanthrone inhibits the reaction [Hydrogen Peroxide results in increased cysteine-type endopeptidase activity], in Neurons, Cell Line, Tumor (PMID 34077701)
- pyrazolanthrone inhibits the reaction [2-(4-amino-3-methylphenyl)-5-fluorobenzothiazole results in increased DNA metabolic process], in Breast, Cell Line, Tumor (PMID 25781201)
- pyrazolanthrone inhibits the reaction [honokiol results in decreased endoplasmic reticulum organization], in Granulocyte Precursor Cells, Cell Line, Tumor, Endoplasmic Reticulum (PMID 33550458)
- pyrazolanthrone inhibits the reaction [bisphenol A results in decreased glucose catabolic process], in Hepatocytes, Cell Line (PMID 29793316)
- pyrazolanthrone inhibits the reaction [1-(4-(furo(2,3-b)quinolin-4-ylamino)phenyl)ethanone results in increased histone H3-K4 trimethylation], in Stomach, Cell Line, Tumor (PMID 33246054)
- pyrazolanthrone inhibits the reaction [bisphenol A results in decreased insulin receptor signaling pathway], in Adipocytes (PMID 24349194)
- pyrazolanthrone results in decreased JNK cascade, in Hepatocytes, Cell Line (PMID 29793316)
- pyrazolanthrone inhibits the reaction [O(2)-(2,4-dinitrophenyl) 1-((4-ethoxycarbonyl)piperazin-1-yl)diazen-1-ium-1,2-diolate results in increased JUN kinase activity], in Liver, Cell Line, Tumor (PMID 14566972)
- pyrazolanthrone affects the reaction [Morphine results in increased MAPK cascade], in Brain, Epithelial Cells, Cell Line, Tumor (PMID 19292871)
- pyrazolanthrone inhibits the reaction [beta-lapachone results in increased membrane lipid catabolic process], in Colon, Cell Line, Tumor (PMID 38218311)
- pyrazolanthrone inhibits the reaction [TNF protein results in increased micronucleus organization], in HCT116 Cells (PMID 33961948)
- pyrazolanthrone inhibits the reaction [mangostin analog results in increased negative regulation of cell migration], in Hepatocytes, Cell Line, Tumor (PMID 28722351)
- pyrazolanthrone inhibits the reaction [rhoifolin results in increased negative regulation of cell migration], in Pancreas, Cell Line, Tumor (PMID 35383226)
- pyrazolanthrone promotes the reaction [dehydrocrenatidine results in increased negative regulation of cell migration], in Head, Epithelial Cells, Cell Line, Tumor (PMID 34076342)
- pyrazolanthrone promotes the reaction [Resveratrol affects negative regulation of cell migration], in Liver, Cell Line, Tumor (PMID 23437203)
- [pyrazolanthrone co-treated with 3-methyladenine] inhibits the reaction [polyphyllin I results in increased negative regulation of cell population proliferation], in Myeloid Cells, Cell Line, Tumor (PMID 31421117)
- pyrazolanthrone inhibits the reaction [4-vinyl-2,6-dimethoxyphenol results in increased negative regulation of cell population proliferation], in HeLa Cells (PMID 30653946)
- pyrazolanthrone inhibits the reaction [Chromones analog results in increased negative regulation of cell population proliferation], in Hep G2 Cells (PMID 22583868)
- pyrazolanthrone inhibits the reaction [coronarin D results in increased negative regulation of cell population proliferation], in Hepatocytes, Cell Line, Tumor (PMID 29968959)
- pyrazolanthrone inhibits the reaction [N-acetylsphingosine results in increased negative regulation of cell population proliferation], in Neural Stem Cells, Cell Line, Tumor (PMID 24420784)
- pyrazolanthrone inhibits the reaction [polyphyllin I results in increased negative regulation of cell population proliferation], in Myeloid Cells, Cell Line, Tumor (PMID 31421117)
- pyrazolanthrone inhibits the reaction [surfactin peptide results in increased negative regulation of cell population proliferation], in Osteoblasts, Cell Line, Tumor (PMID 34850538)
- pyrazolanthrone inhibits the reaction [mangostin analog results in increased negative regulation of extracellular matrix disassembly], in Hepatocytes, Cell Line, Tumor (PMID 28722351)
- pyrazolanthrone inhibits the reaction [bisphenol A results in increased negative regulation of insulin receptor signaling pathway], in Hepatocytes, Cell Line (PMID 29793316)
- pyrazolanthrone affects negative regulation of JNK cascade, in Mouth, Cell Line, Tumor (PMID 23212307)
- pyrazolanthrone results in increased negative regulation of JNK cascade, in Bronchi, Epithelium, Cell Line, Transformed (PMID 33075463)
- pyrazolanthrone results in increased negative regulation of JNK cascade, in Osteoblasts, Cell Line, Tumor (PMID 34850538)
- pyrazolanthrone affects the reaction [TP53 protein affects the reaction [Acrolein results in increased negative regulation of mitotic cell cycle]], in HCT116 Cells (PMID 29964147)
- pyrazolanthrone promotes the reaction [Silybin results in increased negative regulation of mitotic cell cycle], in HT29 Cells (PMID 24440808)
- pyrazolanthrone affects negative regulation of neurogenesis, in Embryonic Structures, Neural Stem Cells, Cell Line (PMID 23219847)
- pyrazolanthrone promotes the reaction [sodium arsenite affects negative regulation of neurogenesis], in Embryonic Structures, Neural Stem Cells, Cell Line (PMID 23219847)
- pyrazolanthrone inhibits the reaction [Toluene 2,4-Diisocyanate results in increased negative regulation of protein localization to cell periphery], in Bronchi, Epithelial Cells, Cell Line, Transformed (PMID 33075463)
- pyrazolanthrone inhibits the reaction [[Toluene 2,4-Diisocyanate results in increased negative regulation of protein localization to cell periphery] which affects the localization of CTNNB1 protein], in Bronchi, Epithelial Cells, Cell Line, Transformed (PMID 33075463)
- pyrazolanthrone inhibits the reaction [[rhoifolin results in increased negative regulation of reactive oxygen species biosynthetic process] which results in decreased abundance of Reactive Oxygen Species], in Pancreas, Cell Line, Tumor (PMID 35383226)
- pyrazolanthrone inhibits the reaction [Ketoglutaric Acids results in increased positive regulation of alkaline phosphatase activity], in Osteoblasts, Cell Line (PMID 31051157)
- pyrazolanthrone inhibits the reaction [[trovafloxacin co-treated with TNF protein] results in increased positive regulation of apoptotic DNA fragmentation], in Hep G2 Cells (PMID 24097668)
- [2-(4-morpholinyl)-8-phenyl-4H-1-benzopyran-4-one co-treated with U 0126 co-treated with pyrazolanthrone] inhibits the reaction [xanthohumol results in increased positive regulation of apoptotic process], in Cell Line, Tumor, Nasopharynx (PMID 35229981)
- pyrazolanthrone inhibits the reaction [2-(4-amino-3-methylphenyl)-5-fluorobenzothiazole results in increased positive regulation of apoptotic process], in Breast, Cell Line, Tumor (PMID 25781201)
- pyrazolanthrone inhibits the reaction [2,5-diaziridinyl-3-(hydroxymethyl)-6-methyl-1,4-benzoquinone analog results in increased positive regulation of apoptotic process], in Lung, Cell Line, Tumor (PMID 26630137)
- pyrazolanthrone inhibits the reaction [2-aminodiphenyl results in increased positive regulation of apoptotic process], in Hep G2 Cells (PMID 23836369)
- pyrazolanthrone inhibits the reaction [4-phenylenediamine results in increased positive regulation of apoptotic process], in Liver, Cell Line (PMID 23172806)
- pyrazolanthrone inhibits the reaction [4-vinyl-2,6-dimethoxyphenol results in increased positive regulation of apoptotic process], in HeLa Cells (PMID 30653946)
- pyrazolanthrone inhibits the reaction [6-(N,N-dimethylamino)-2-(naphthalene-1-yl)-4-quinazolinone affects positive regulation of apoptotic process], in Mouth, Cell Line, Tumor (PMID 23212307)
- pyrazolanthrone inhibits the reaction [bisphenol A results in increased positive regulation of apoptotic process], in Granulosa Cells (PMID 33039870)
- pyrazolanthrone inhibits the reaction [cobaltous chloride results in increased positive regulation of apoptotic process], in Retinal Pigment Epithelium, Cell Line (PMID 24386346)
- pyrazolanthrone inhibits the reaction [coronarin D results in increased positive regulation of apoptotic process], in Hepatocytes, Cell Line, Tumor (PMID 29968959)
- pyrazolanthrone inhibits the reaction [deoxynivalenol results in increased positive regulation of apoptotic process], in Stomach, Epithelial Cells, Cell Line (PMID 30169763)
- pyrazolanthrone inhibits the reaction [longikaurin A results in increased positive regulation of apoptotic process], in Esophagus, Epithelial Cells, Cell Line, Tumor (PMID 28801140)
- pyrazolanthrone inhibits the reaction [Paraquat results in increased positive regulation of apoptotic process], in A549 Cells (PMID 28474156)
- pyrazolanthrone inhibits the reaction [polyphyllin I results in increased positive regulation of apoptotic process], in Myeloid Cells, Cell Line, Tumor (PMID 31421117)
- pyrazolanthrone inhibits the reaction [Quercetin results in increased positive regulation of apoptotic process], in Stomach, Cell Line, Tumor (PMID 24647664)
- pyrazolanthrone inhibits the reaction [Quercetin results in increased positive regulation of apoptotic process], in Mammary Glands, Human, Cell Line, Tumor (PMID 19017364)
- pyrazolanthrone inhibits the reaction [sodium arsenite affects positive regulation of apoptotic process], in Embryonic Structures, Neural Stem Cells, Cell Line (PMID 23219847)
- pyrazolanthrone inhibits the reaction [trimethyltin chloride affects positive regulation of apoptotic process], in Cell Line, Tumor (PMID 23423712)
- pyrazolanthrone inhibits the reaction [vernodalol promotes the reaction [TNFSF10 protein results in increased positive regulation of apoptotic process]], in Cell Line, Tumor (PMID 28467689)
- pyrazolanthrone promotes the reaction [fosbretabulin affects positive regulation of apoptotic process], in Stomach, Cell Line, Tumor (PMID 24321340)
- pyrazolanthrone inhibits the reaction [Asbestos, Serpentine results in increased positive regulation of autophagosome assembly], in Lung, Epithelial Cells, Cell Line, Tumor (PMID 24735948)
- pyrazolanthrone promotes the reaction [polyphyllin I results in increased positive regulation of autophagosome assembly], in Myeloid Cells, Cell Line, Tumor (PMID 31421117)
- pyrazolanthrone inhibits the reaction [rhoifolin results in increased positive regulation of catalase activity], in Pancreas, Cell Line, Tumor (PMID 35383226)
- pyrazolanthrone inhibits the reaction [Biological Products results in increased positive regulation of cell death], in Hepatocytes, Cell Line (PMID 27501764)
- pyrazolanthrone inhibits the reaction [[Chlorpyrifos results in increased abundance of Reactive Oxygen Species] which affects positive regulation of cell death], in Cell Line, Tumor (PMID 23416140)
- pyrazolanthrone inhibits the reaction [Cobalt analog results in increased positive regulation of cell death], in Prostate, Cell Line, Tumor (PMID 21501578)
- pyrazolanthrone inhibits the reaction [Hydrogen Peroxide results in increased positive regulation of cell death], in Hep G2 Cells (PMID 28213291)
- pyrazolanthrone inhibits the reaction [Organometallic Compounds results in increased positive regulation of cell death], in Prostate, Cell Line, Tumor (PMID 21501578)
- pyrazolanthrone inhibits the reaction [Phytochemicals results in increased positive regulation of cell death], in HeLa Cells (PMID 25305377)
- pyrazolanthrone inhibits the reaction [Pyruvaldehyde results in increased positive regulation of cell death], in Neural Stem Cells, Cell Line, Tumor (PMID 25933243)
- pyrazolanthrone promotes the reaction [[Particulate Matter co-treated with Biological Products] affects positive regulation of cell death], in Lung, Epithelial Cells, Cell Line, Tumor (PMID 23454527)
- pyrazolanthrone promotes the reaction [[Vehicle Emissions co-treated with Biological Products] affects positive regulation of cell death], in Lung, Epithelial Cells, Cell Line, Tumor (PMID 23454527)
- pyrazolanthrone inhibits the reaction [Tetradecanoylphorbol Acetate results in increased positive regulation of cell migration], in MCF-7 Cells (PMID 30133131)
- pyrazolanthrone inhibits the reaction [Aflatoxin B1 results in decreased positive regulation of cell population proliferation], in MCF-7 Cells (PMID 28965971)
- pyrazolanthrone inhibits the reaction [[TNFSF10 protein co-treated with bakuchiol] results in decreased positive regulation of cell population proliferation], in HCT116 Cells (PMID 27033605)
- pyrazolanthrone inhibits the reaction [[TNFSF10 protein co-treated with bakuchiol] results in decreased positive regulation of cell population proliferation], in HT29 Cells (PMID 27033605)
- [pyrazolanthrone results in increased susceptibility to [Zearalenone co-treated with Aflatoxin B1]] which results in increased positive regulation of cell population proliferation, in MCF-7 Cells (PMID 28965971)
- pyrazolanthrone inhibits the reaction [Decitabine inhibits the reaction [nickel monoxide results in increased positive regulation of collagen biosynthetic process]], in Lung, Epithelial Cells, Cell Line (PMID 36066426)
- pyrazolanthrone inhibits the reaction [Oxygen deficiency promotes the reaction [HBEGF protein mutant form results in increased positive regulation of cysteine-type endopeptidase activity involved in apoptotic process]], in Heart, Myoblasts, Cell Line (PMID 19193634)
- pyrazolanthrone inhibits the reaction [[Paraquat results in increased activity of JUN protein] which results in increased positive regulation of DNA-binding transcription factor activity], in A549 Cells (PMID 28474156)
- pyrazolanthrone affects positive regulation of ERK1 and ERK2 cascade, in Cell Line, Tumor (PMID 23423712)
- pyrazolanthrone inhibits the reaction [Diclofenac results in increased positive regulation of ERK1 and ERK2 cascade], in Hep G2 Cells (PMID 26609140)
- pyrazolanthrone inhibits the reaction [Quercetin results in decreased positive regulation of G1/S transition of mitotic cell cycle], in Myeloid Progenitor Cells, Cell Line, Tumor (PMID 25293876)
- pyrazolanthrone inhibits the reaction [Palmitic Acid results in increased positive regulation of gluconeogenesis], in Hep G2 Cells (PMID 38431059)
- pyrazolanthrone inhibits the reaction [rhoifolin results in increased positive regulation of glutathione peroxidase activity], in Pancreas, Cell Line, Tumor (PMID 35383226)
- pyrazolanthrone affects positive regulation of I-kappaB kinase/NF-kappaB signaling, in Cell Line, Tumor (PMID 23423712)
- pyrazolanthrone inhibits the reaction [[Tetradecanoylphorbol Acetate co-treated with Calcimycin] affects positive regulation of interleukin-1 beta production], in Mast Cells, Cell Line (PMID 23535185)
- pyrazolanthrone inhibits the reaction [[Tetradecanoylphorbol Acetate co-treated with Calcimycin] affects positive regulation of interleukin-6 production], in Mast Cells, Cell Line (PMID 23535185)
- pyrazolanthrone inhibits the reaction [[Tetradecanoylphorbol Acetate co-treated with Calcimycin] affects positive regulation of interleukin-8 production], in Mast Cells, Cell Line (PMID 23535185)
- pyrazolanthrone inhibits the reaction [2-(4-amino-3-methylphenyl)-5-fluorobenzothiazole results in increased positive regulation of JNK cascade], in Breast, Cell Line, Tumor (PMID 25781201)
- pyrazolanthrone inhibits the reaction [IL1B protein results in increased positive regulation of JNK cascade], in Synovial Membrane, Fibroblasts, Cells, Cultured (PMID 19765281)
- pyrazolanthrone inhibits the reaction [Ketoglutaric Acids results in increased positive regulation of JNK cascade], in Osteoblasts, Cell Line (PMID 31051157)
- pyrazolanthrone inhibits the reaction [sodium arsenite results in increased positive regulation of JNK cascade], in HeLa Cells (PMID 25237887)
- pyrazolanthrone inhibits the reaction [Tobacco Smoke Pollution results in increased positive regulation of JNK cascade], in Bronchi, Epithelial Cells, Cell Line (PMID 21544845)
- pyrazolanthrone inhibits the reaction [trimethyltin chloride affects positive regulation of JNK cascade], in Cell Line, Tumor (PMID 23423712)
- pyrazolanthrone results in decreased positive regulation of JNK cascade, in HeLa Cells (PMID 25305377)
- pyrazolanthrone inhibits the reaction [4-vinyl-2,6-dimethoxyphenol results in decreased positive regulation of mitochondrial membrane potential], in HeLa Cells (PMID 30653946)
- pyrazolanthrone inhibits the reaction [Cadmium results in increased positive regulation of necrotic cell death], in Cell Line, Tumor (PMID 24824807)
- pyrazolanthrone inhibits the reaction [Cadmium results in increased positive regulation of neuron death], in Cell Line, Tumor (PMID 24824807)
- pyrazolanthrone inhibits the reaction [[Paraquat results in increased activity of RELA protein] which results in increased positive regulation of NF-kappaB transcription factor activity], in A549 Cells (PMID 28474156)
- pyrazolanthrone inhibits the reaction [Ketoglutaric Acids results in increased positive regulation of osteoblast differentiation], in Osteoblasts, Cell Line (PMID 31051157)
- pyrazolanthrone inhibits the reaction [LY 293111 results in increased positive regulation of oxidative stress-induced intrinsic apoptotic signaling pathway], in T-Lymphocytes, Cell Line, Tumor (PMID 16151469)
- pyrazolanthrone inhibits the reaction [tricarbonyldichlororuthenium (II) dimer results in increased positive regulation of p38MAPK cascade], in Myocytes, Cardiac, Cells, Cultured (PMID 26385185)
- pyrazolanthrone results in increased positive regulation of p38MAPK cascade, in HeLa Cells (PMID 25305377)
- pyrazolanthrone inhibits the reaction [Tetradecanoylphorbol Acetate results in increased positive regulation of protein import into nucleus], in MCF-7 Cells (PMID 30133131)
- pyrazolanthrone inhibits the reaction [[Tetradecanoylphorbol Acetate results in increased positive regulation of protein import into nucleus] which affects the localization of JUN protein], in MCF-7 Cells (PMID 30133131)
- pyrazolanthrone inhibits the reaction [[Tetradecanoylphorbol Acetate results in increased positive regulation of protein import into nucleus] which affects the localization of RELA protein], in MCF-7 Cells (PMID 30133131)
- pyrazolanthrone inhibits the reaction [Toluene 2,4-Diisocyanate results in increased positive regulation of protein localization to nucleus], in Bronchi, Epithelial Cells, Cell Line, Transformed (PMID 33075463)
- pyrazolanthrone inhibits the reaction [[Toluene 2,4-Diisocyanate results in increased positive regulation of protein localization to nucleus] which affects the localization of CTNNB1 protein], in Bronchi, Epithelial Cells, Cell Line, Transformed (PMID 33075463)
- pyrazolanthrone results in increased positive regulation of protein localization to nucleus, in Hep G2 Cells (PMID 30261343)
- [pyrazolanthrone results in increased positive regulation of protein localization to nucleus] which affects the localization of FOXO1 protein, in Hep G2 Cells (PMID 30261343)
- pyrazolanthrone inhibits the reaction [2-(4-amino-3-methylphenyl)-5-fluorobenzothiazole results in increased positive regulation of reactive oxygen species biosynthetic process], in Breast, Cell Line, Tumor (PMID 25781201)
- pyrazolanthrone inhibits the reaction [4-phenylenediamine results in increased positive regulation of reactive oxygen species biosynthetic process], in Liver, Cell Line (PMID 23172806)
- pyrazolanthrone inhibits the reaction [LY 293111 results in increased positive regulation of reactive oxygen species biosynthetic process], in T-Lymphocytes, Cell Line, Tumor (PMID 16151469)
- pyrazolanthrone inhibits the reaction [Paraquat results in increased positive regulation of reactive oxygen species biosynthetic process], in A549 Cells (PMID 28474156)
- pyrazolanthrone inhibits the reaction [sodium arsenite results in increased positive regulation of stress granule assembly], in HeLa Cells (PMID 25237887)
- pyrazolanthrone inhibits the reaction [rhoifolin results in increased positive regulation of superoxide dismutase activity], in Pancreas, Cell Line, Tumor (PMID 35383226)
- pyrazolanthrone inhibits the reaction [[[MAP2K6 gene mutant form results in increased activity of MAP2K6 protein] which results in increased susceptibility to Tetradecanoylphorbol Acetate] which results in increased positive regulation of transcription by RNA polymerase II], in HEK293 Cells (PMID 27278863)
- pyrazolanthrone inhibits the reaction [[[MAP3K1 gene mutant form results in increased activity of MAP3K1 protein] which results in increased susceptibility to Tetradecanoylphorbol Acetate] which results in increased positive regulation of transcription by RNA polymerase II], in HEK293 Cells (PMID 27278863)
- pyrazolanthrone inhibits the reaction [[Tetradecanoylphorbol Acetate co-treated with Calcimycin] affects positive regulation of tumor necrosis factor production], in Mast Cells, Cell Line (PMID 23535185)
- pyrazolanthrone inhibits the reaction [morusin results in increased protein lipidation], in A549 Cells (PMID 33035517)
- pyrazolanthrone inhibits the reaction [morusin results in increased protein lipidation], in Lung, Cell Line, Tumor (PMID 33035517)
- pyrazolanthrone promotes the reaction [polyphyllin I results in increased protein lipidation involved in autophagosome assembly], in Myeloid Cells, Cell Line, Tumor (PMID 31421117)
- pyrazolanthrone inhibits the reaction [tremortin results in increased reactive oxygen species biosynthetic process], in Neutrophils (PMID 29037868)
- pyrazolanthrone inhibits the reaction [Fingolimod Hydrochloride results in increased reactive oxygen species metabolic process], in Brain, Cell Line, Tumor (PMID 25939952)
- pyrazolanthrone inhibits the reaction [4-phenylenediamine results in increased regulation of cell cycle], in Liver, Cell Line (PMID 23172806)
- pyrazolanthrone inhibits the reaction [Ethanol affects regulation of MAPK cascade], in Caco-2 Cells (PMID 25226407)
- pyrazolanthrone inhibits the reaction [Arsenic Trioxide promotes the reaction [Sulindac results in decreased regulation of mitochondrial membrane potential]], in Lung, Cell Line, Tumor (PMID 18281123)
- pyrazolanthrone inhibits the reaction [[Sirolimus co-treated with 7-hydroxystaurosporine] results in decreased regulation of mitochondrial membrane potential], in U937 Cells (PMID 15767555)
- pyrazolanthrone inhibits the reaction [Sulindac promotes the reaction [Arsenic Trioxide results in decreased regulation of mitochondrial membrane potential]], in Lung, Cell Line, Tumor (PMID 18281123)
- pyrazolanthrone affects regulation of p38MAPK cascade, in Cell Line, Tumor (PMID 23423712)
- pyrazolanthrone inhibits the reaction [Chlorpyrifos affects regulation of reactive oxygen species metabolic process], in Cell Line, Tumor (PMID 23416140)
- pyrazolanthrone results in increased response to antineoplastic agent, in Head, Epithelial Cells, Cell Line, Tumor (PMID 34076342)
- [pyrazolanthrone results in increased response to antineoplastic agent] which results in increased susceptibility to dehydrocrenatidine, in Head, Epithelial Cells, Cell Line, Tumor (PMID 34076342)
- pyrazolanthrone inhibits the reaction [Benzo(a)pyrene results in decreased trophoblast cell migration], in Placenta, Cell Line, Transformed (PMID 26359795)
- pyrazolanthrone inhibits the reaction [Hexachlorobenzene results in increased wound healing, spreading of cells], in Breast, Cell Line, Tumor (PMID 27519288)
- pyrazolanthrone promotes the reaction [Resveratrol results in decreased wound healing, spreading of cells], in Bone and Bones, Osteoblasts, Cell Line, Tumor (PMID 25605016)
